PIR5 (SGD:S000003696)
Organism: Saccharomyces cerevisiae S288C
Type: Gene Ontology causal activity model

Annotated activities:
- PIR5 has no recorded biological process [no data found: GO_REF:0000015]
- PIR5 has no recorded molecular function [no data found: GO_REF:0000015]
Other statements:
- PIR5 (located in fungal-type vacuole) [high throughput direct assay: PMID 26928762]